Thyroid hormone signaling pathway
KEGG network element N00798, Homo sapiens
Type: Reference

[Definition]
(SLC16A10,SLC16A2) -> T3 -> (THRB,THRA) == RXR => (MYH6,ATP2A2)

[Steps]
(1) (SLC16A10,SLC16A2) leads to T3 (Triiodothyronine).
(2) T3 activates (THRB,THRA).
(3) (THRB,THRA) forms a complex with RXR (RXRA, RXRB, RXRG).
(4) RXR induces expression of (MYH6,ATP2A2).

[Metabolites]
Triiodothyronine (C02465)

[Genes]
SLC16A10; solute carrier family 16 member 10 (GeneID 117247)
SLC16A2; solute carrier family 16 member 2 (GeneID 6567)
THRB; thyroid hormone receptor beta (GeneID 7068)
THRA; thyroid hormone receptor alpha (GeneID 7067)
RXRA; retinoid X receptor alpha (GeneID 6256)
RXRB; retinoid X receptor beta (GeneID 6257)
RXRG; retinoid X receptor gamma (GeneID 6258)
MYH6; myosin heavy chain 6 (GeneID 4624)
ATP2A2; ATPase sarcoplasmic/endoplasmic reticulum Ca2+ transporting 2 (GeneID 488)

[Network maps]
TRH-TSH-TH signaling (nt06322)

[Pathways]
Thyroid hormone signaling pathway (hsa04919)

[References]
Pascual A and Aranda A. Thyroid hormone receptors, cell growth and differentiation. Biochim Biophys Acta 1830:3908-16 (2013) doi:10.1016/j.bbagen.2012.03.012
Ojamaa K. Signaling mechanisms in thyroid hormone-induced cardiac hypertrophy. Vascul Pharmacol 52:113-9 (2010) doi:10.1016/j.vph.2009.11.008
